MNXR197285: sphingosine N-acyltransferase

Reaction: octadecanoyl-CoA (MNXM1104352) + sphing-4-enine (MNXM1364421) = N-Stearoyl-D-sphingosine (MNXM1369606) + H(+) (MNXM1) + CoA (MNXM727276)
Mass and charge balanced.
EC numbers: 2.3.1.24 (sphingosine N-acyltransferase)

The same reaction in each source database:
- SABIO-RK 10604: Stearoyl-CoA + D-Sphingosine = Coenzyme A + N-Stearoyl-D-sphingosine
